tmem260 (ZFIN:ZDB-GENE-030131-4198)
Organism: Danio rerio
Type: Gene Ontology causal activity model

Annotated activities:
- tmem260 acts causally upstream of or within central nervous system development [PMID 28318500]